Metabolism of AFB1, Production of Reactive Electrophiles leads to Formation, Pro-mutagenic DNA Adducts
Key event relationship 402, AOP-Wiki
Upstream event: Metabolism of AFB1, Production of Reactive Electrophiles
Downstream event: Formation, Pro-mutagenic DNA Adducts

Part of:
- AFB1: Mutagenic Mode-of-Action leading to Hepatocellular Carcinoma (HCC) (AOP 46)

Description:
AFB1 must be metabolized via Cytochromes P450 to a specific highly reactive form of AFB1, the exo-epoxide AFB1-8,9-epoxide, in order for DNA binding and formation of a pro-mutagenic DNA adduct to occur. CYP3A4 forms only the exo-form of this reactive epoxide. CYP1A2, inducible in liver, forms both the exo- and the endo-epoxides apparently with a lower Vmax and higher Km than CYP3A4 in human liver (Degen and Neumann,1981; Groopman and Kensler, 2005; Guengerich et al., 1996; Ueng et al., 1995).). Figure X, taken from Pottenger et al., 2014, depicts the metabolism of AFB1. The activated metabolite, exo-epoxide, must then travel from the endoplasmic reticulum, (site of CYP450 enzyme and exo-epoxide of formation) to the nucleus, in order to bind to DNA to form the pro-mutagenic N7-AFB1-G adduct. This can further react to form the AFB1 FAPy adduct.

Biological plausibility:
The biological plausibility of the KER pre-MIE to MIE is strong; without the specific, CYP-450-mediated metabolic activation of AFB1 to the exo-epoxide, the necessary pro-mutagenic N7-AFB1-G adduct will not form, and the sequence of key events will not continue further.

Empirical evidence:
Empirical support for this pre-MIE to MIE KER is indirect but strong.
For example, competitive metabolism with other hepatic and extra-hepatic P450 isozymes may result in formation of a decreased proportion of the specific reactive metabolite, AFB1-8,9-epoxide. Alternatively, induction of glutathione-S-transferase (GST) activity, either hepatic or extra-hepatic, can reduce the levels of AFB1-epoxide available for reaction with DNA by increasing conjugation of the epoxide with glutathione. This conjugation renders the epoxide inactive and directs it towards eventual elimination (Guengerich et al., 1996).
Chemoprevention studies with agents that affect AFB1 metabolism, such as oltipraz, can induce detoxifying GST and thus decrease available reactive epoxide. This causes shifts in proportions of different pathways, and also affects formation of downstream events that must go through the pre-MIE to MIE KER (e.g., mutations or altered hepatic foci); thus by correlation the MIE, formation of pro-mutagenic N7-AFB1-G, must be affected (Roebuck et al., 1991; Yates et al., 2006; Johnson et al., 2014).

Uncertainties and inconsistencies:
The available data do not include dose-response data for activation of AFB1 to the key metabolite, exo-8,9-epoxide, which precludes presenting a quantitatively defined relationship between activation and formation of the pro-mutagenic N7-AFB1-G adducts. However, this does not diminish the certainty in the essentiality of this KER.
There are some data to inform the persistence of N7-AFB1-G and its transformation to AFB1-FAPy (Brown et al., 2006; Croy and Wogan, 1991a), but more detailed data, including dose-response data, would be useful.
No inconsistencies were identified vis-à-vis this KER; the conundrum of the high AFB1 metabolic capacity of the mouse and its resistance to the adverse outcome has been investigated and demonstrated to be due to the high rate of detoxication of the exo-epoxide by mouse GSTs (Degen and Neumann, 1981; Monroe and Eaton, 1987, 1988).

Quantitative understanding:
Data from a thesis were summarized with limited detail in Lutz (1987) and described levels of tritiated DNA measured in liver following p.o. administration of tritiated AFB1 to male F344 rats. The dose-response, encompassing 4-5 orders of magnitude (1 ng/kg bw to 105 ng/kg bw) was described as linear, although only limited experimental detail was provided. More sophisticated and reliable techniques are available now for structural identification and quantitation of the adducts presumably represented by the tritiated DNA, e.g., mass spectrometric techniques for confirmed specificity. Such specific quantitative data were not identified for AFB1 DNA adducts in rats.
The same chemoprevention studies with agents that affect AFB1 metabolism, such as oltipraz or CDDO-Im, have been shown to decrease the number of pro-mutagenic N7-AFB1-G adducts formed in liver (and eliminated in urine) (Roebuck et al., 1991; Yates et al., 2006; Johnson et al., 2014). These decreases in adduct formation inform a more quantitative understanding of the impact of demonstrated shifts in proportions of different metabolic pathways, typically an increase in detoxication pathways that results in reduced levels of the key reactive metabolite, AFB1 exo-epoxide.
Work conducted in mice, which are less sensitive to AFB1-induced hepatic tumors, provides additional quantitative information on the activation and DNA binding of AFB1 (Monroe and Eaton, 1987, 1988). These studies support the conclusion that the very high (and inducible) GST activity in mouse liver accounts for the resistance of this species to AFB1-induced liver tumors.

Taxonomic applicability:
The requirement for metabolism of AFB1 to a specific reactive form is applicable to all mammalian systems evaluated; it is also applicable to certain birds (turkeys, etc.) (Gregory et al., 1983; IARC, 1993). Humans, non-human primates, rats, mice, poultry, and fish have all demonstrated susceptibility to AFB1-induced liver tumors (Asplin and Canaghan, 1961; Eaton and Gallagher, 1994; Guengerich et al., 1996). Species that preferentially metabolize AFB1 to the exo-8,9-epoxide are more susceptible to AFB1 carcinogenicity.

References:
F.D. Asplin, R.B.A. Carnaghan, (1961). The toxicity of certain groundnut meals for poultry with special reference to their effect on ducklings and chickens. Vet. Rec. 73:1215– 1219.
Brown KL, Deng JZ, Iyer RS, Iyer LG, Voehler MW, Stone MP, Harris CM, Harris TM (2006). Unraveling the aflatoxin-FAPY conundrum: Structural basis of the formamidopyrimidine-type DNA adduct of aflatoxin B1. J Am Chem Soc 128:15188-15199.
Croy RG, Wogan GN (1981a). Temporal patterns of covalent DNA adducts in rat liver after single and multiple doses of aflatoxin B1. Cancer Res 41:197-203.
Degen GH, Neumann HG (1981). Differences in aflatoxin B1-susceptibility of rat and mouse are correlated with the capability in vitro to inactivate aflatoxin B1-epoxide. Carcinogenesis 2:299–306.
Eaton DL, and Gallagher EP (1994). Mechanisms of aflatoxin carcinogenesis. Annu Rev Pharmacol Toxicol 34:135-172.
Gregory 3rd JF, Goldstein SL, Edds GT. (1983). Metabolite distribution and rate of residue clearance in turkeys fed a diet containing aflatoxin B1. Food Chem Toxicol, 21, 463–7.
Groopman JD, Kensler TW (2005). Role of metabolism and viruses in aflatoxin-induced liver cancer. Toxicol Appl Pharmacol 206:131-137.
Guengerich FP, Johnson WW, Ueng Y-F, Yamazaki H, Shimada T (1996). Involvement of Cytochrome P450, glutathione S-transferase, and epoxide hydrolase in the metabolism of aflatoxin B1 and relevance to risk of human liver cancer. Environ Health Perspect 104(Suppl 3):557-562.
IARC (1993). Some Naturally Occurring Substances: Food Items and Constituents, Heterocyclic Aromatic Amines and Mycotoxins. IARC Monographs on the Evaluation of Carcinogenic Risk to Humans. Vol. 56, 245-395.
Johnson NM, Egner PA, Baxter VK, Sporn MB, Wible RS, Sutter TR, Groopman JD, Kensler TW, Roebuck BD. (2014). Complete protection against aflatoxin B(1)-induced liver cancer with a triterpenoid: DNA adduct dosimetry, molecular signature, and genotoxicity threshold. Cancer Prev Res. 7(7):658-665.
Lutz, W. (1987). Quantitative evaluation of DNA-binding data in vivo for low-dose extrapolations. Arch.Toxicol, Suppl. 11: 66-74.
Monroe DH, Eaton DL. (1987). Comparative effects of butylated hydroxyanisole on hepatic in vivo DNA binding and in vitro biotransformation of aflatoxin B1 in the rat and the mouse. Toxicol Appl Pharmacol, 90, 401–409.
Monroe DH, Eaton DL. (1988). Effects of modulation of hepatic glutathione on biotransformation and covalent binding of aflatoxin B1 to DNA in the mouse. Toxicol Appl Pharmacol. 94(1):118-127.
Pottenger, L.H., Andrews LS, Bachman AN, Boogaard PJ, Cadet J, Embry MR, Farmer PB, Himmelstein MW, Jarabek AM, Martin EA, Mauthe RJ, Persaud R, Preston RJ, Schoeny R, Skare J, Swenberg JA, Williams GM, Zeiger E, Zhang F, Kim JH. (2014). An organizational approach for the assessment of DNA adduct data in risk assessment: case studies for aflatoxin B1, tamoxifen and vinyl chloride. Crit. Rev. Toxicol. 44(4):348-391.
Roebuck BD, Liu Y-L, Rogers AE, et al. (1991). Protection against aflatoxin B1-induced hepatocarcinogenesis in F344 rats by 5-(2-pyrazinyl)-4-methyl-1,2-dithiole-3-thione (oltipraz): predictive role for short term molecular dosimetry. Cancer Res, 51, 5501–5506.
Ueng Y-F, Shimada T, Yamazaki H, Guengerich FP (1995). Oxidation of aflatoxin B1 by bacterial recombinant human cytochrome P450 enzymes. Chem Res Toxiol 8:218-225.
Yates MS, Kwak M-K, Egner PA, et al. (2006). Potent protection against aflatoxin-induced tumorigenesis through induction of Nrf2-regulated pathways by the triterpenoid 1-[2-cyano-3-,12-dioxooleana-1,9 (11)-dien-28-oyl] imidazole. Cancer Res, 66, 2488–2494.